Pathway figure: The regulatory network involved in the petal development of apetalous “APL01.” The regulatory network mainly consists of the CHR11-PLP pathway, 12 unconditional eQTLs of TGs, and nine QTLs for PDgr
Paper: Quantitative Trait Transcripts Mapping Coupled with Expression Quantitative Trait Loci Mapping Reveal the Molecular Network Regulating the Apetalous Characteristic in Brassica napus L. Kunjiang Yu, et al. Front Plant Sci. 2018;9:89. PMC5810251, F4
Text mining of the figure suggests these Homo sapiens genes: MAP3K6, MED8, PLP1, AXL, IFNA1, XRN1

Caption: The regulatory network involved in the petal development of apetalous “APL01.” The regulatory network mainly consists of the CHR11-PLP pathway, 12 unconditional eQTLs of TGs, and nine QTLs for PDgr. The CHR11-PLP pathway contains 29 tQTTs and 12 unconditional eQTLs, representing 41 kinds of regulatory relationships. The three eQTLs negatively regulating CHR11 expression are uqCHR11C3, uqCHR11C4-1, and uqCHR11C4-2. Genes marked in red are up-regulated, while genes marked in green are down-regulated in “APL01” compared with those in “Holly.” Arrows represent the positive regulation of tQTTs for the downstream TGs, while blunted lines represent the negative regulation of tQTTs for the downstream TGs. Arrows or blunted solid lines marked indicate the regulatory relationships repeatedly detected in all two environments, while arrows or blunted dotted lines indicate the regulatory relationships only detected in one environment. In addition, there may be the AS2-PLP pathway regulating PLP expression, and this pathway consists of 21 tQTTs and 8 unconditional eQTLs, representing 29 kinds of regulatory relationships.
